# spartin
KEGG ortholog K19366
Symbol: SPG20

Pathways:
  Endocytosis (map04144)

Diseases:
  Hereditary spastic paraplegia (H00266)

Genes in model organisms:
  Homo sapiens (human): SPART
  Mus musculus (house mouse): Spart
  Drosophila melanogaster (fruit fly): spartin
  Caenorhabditis elegans (nematode): spg-20
  Arabidopsis thaliana (thale cress): ERD7, AT3G51250, AT4G35985
  Rattus norvegicus (rat): Spart
  Danio rerio (zebrafish): sparta
  Oryza sativa japonica (Japanese rice): 4332215, P0541C02.8

References:
  Hooper C et al. Spartin activates atrophin-1-interacting protein 4 (AIP4) E3 ubiquitin ligase and promotes ubiquitination of adipophilin on lipid droplets. BMC Biol 8:72 (2010) doi:10.1186/1741-7007-8-72
  Bakowska JC et al. The Troyer syndrome (SPG20) protein spartin interacts with Eps15. Biochem Biophys Res Commun 334:1042-8 (2005) doi:10.1016/j.bbrc.2005.06.201
